MNXR135914: Phosphatidate phosphatase (periplasmic, n-C16:0)

Reaction: 1,2-dihexadecanoyl-sn-glycerol (MNXM3132) + phosphate (MNXM9) = 1,2-dihexadecanoyl-sn-glycerol 3-phosphate (MNXM731669) + H2O (WATER)
Not balanced or not checked.
EC numbers: 3.1.3.4 (phosphatidate phosphatase)

The same reaction in each source database:
- ModelSEED rxn09065 (Phosphatidate phosphatase (periplasmic, n-C16:0); PAPA160pp; Phosphatidate phosphatase (n-C16:0)): H2O + 1,2-dihexadecanoyl-sn-glycerol 3-phosphate = Phosphate + H+ + 1,2-Diacyl-sn-glycerol dihexadecanoyl
- ModelSEED rxn30047 (Phosphatidate phosphatase (n-C16:0); PAPA160): H2O + 1,2-dihexadecanoyl-sn-glycerol 3-phosphate = Phosphate + H+ + 1,2-Diacyl-sn-glycerol dihexadecanoyl
- ModelSEED rxn34998 (Phosphatidate phosphatase (n-C16:0); R_PAPA160h): H2O + 1,2-dihexadecanoyl-sn-glycerol 3-phosphate = Phosphate + H+ + 1,2-Diacyl-sn-glycerol dihexadecanoyl
